References for The Eros Chaperone Protein (Eros) Family (TC 8.A.141)

Ryoden, Y., T. Fujii, K. Segawa, and S. Nagata. (2020). Functional Expression of the P2X7 ATP Receptor Requires Eros. J Immunol 204: 559-568.